Pathway figure: MTOR-associated BRN: abstraction of mTOR signaling pathway (Figure ) in BRN
Paper: Formal Modeling of mTOR Associated Biological Regulatory Network Reveals Novel Therapeutic Strategy for the Treatment of Cancer. Zurah Bibi, et al. Front Physiol. 2017;8:416. PMC5468443, F3

Caption: The mTOR-associated BRN: abstraction of mTOR signaling pathway (Figure ) in BRN. Positive (activation) and negative (inhibition) regulations are represented by “+” and “−” signs respectively.
